# GLI1/GLI2
Type: complex
Organism: Homo sapiens
Identifier: SIGNOR-C450
Members: GLI1, GLI2

Targets:
1. GLI1/GLI2 (complex) increases the expression of BCL2 by transcriptional regulation. PMID 32766732
2. GLI1/GLI2 (complex) increases the expression of CCND1 by transcriptional regulation. PMID 32766732
3. GLI1/GLI2 (complex) increases the expression of MYCN by transcriptional regulation. PMID 32766732